Enzyme: Transferred to 1.14.14.103
EC 1.14.13.73
Class: Oxidoreductases > Acting on paired donors, with incorporation or reduction of molecular oxygen > With NADH or NADPH as one donor, and incorporation of one atom of oxygen into the other donor

## Comment
- Transferred entry: tabersonine 16-hydroxylase. Now EC 1.14.14.103, tabersonine 16-hydroxylase

## History
- EC 1.14.13.73 created 2002, deleted 2018
